Organism: Bos taurus
Type: enzyme
General function: Intracellular trafficking, secretion, and vesicular transport

Associated metabolites:
Zinc

Protein: KLF13 protein (gene KLF13, UniProt A3KN57, BMDBP02377)